Organism: not recorded

Reactions catalysed
Adenosine triphosphate + Acetic acid + Coenzyme A => Adenosine monophosphate + Pyrophosphate + Acetyl-CoA
Adenosine triphosphate + Acetic acid <=> Pyrophosphate + Acetyl adenylate
Acetoacetyl-CoA + Adenosine monophosphate + Pyrophosphate => Acetyl adenylate + Acetaldehyde + Adenosine triphosphate

Enzyme or complex: Acetyl-coenzyme A synthetase, cytoplasmic (Acyl-CoA synthetase short-chain family member 2, Acss2, UniProt G3V9U0)